A drug

## Properties
  Formula: C46H65N13O12S2
  Exact mass: 1055.4317
  Mol weight: 1056.2182
  Type: Peptide
  Sequence: Cys Tyr Phe Gln Asn Cys Pro Lys Gly-NH2 (Disulfide bridge: 1-6)

## Efficacy
  Antidiuretic, Vasoconstrictor, Arginine vasopressin receptor agonist

## Targets
  AVPR1
  AVPR2

## Pathways of the targets
  Calcium signaling pathway (hsa04020)
  Neuroactive ligand-receptor interaction (hsa04080)
  Vascular smooth muscle contraction (hsa04270)
  Vasopressin-regulated water reabsorption (hsa04962)

## Interactions
  DDI search

## Class
  Cardiovascular agent
  DG01952  Vasopressin analog

The drug described above: Lypressin (USAN/INN)
KEGG drug D00366
Also called: Diapid (TN)

## Classification
  Anatomical Therapeutic Chemical (ATC) classification > H SYSTEMIC HORMONAL PREPARATIONS, EXCL. SEX HORMONES AND INSULINS > H01 PITUITARY AND HYPOTHALAMIC HORMONES AND ANALOGUES > H01B POSTERIOR PITUITARY LOBE HORMONES > H01BA Vasopressin and analogues > H01BA03 Lypressin
  Drug groups > Cardiovascular agent > DG01952  Vasopressin analog
  Target-based classification of drugs > G Protein-coupled receptors > Rhodopsin family > Vasopressin > AVPR1
  Target-based classification of drugs > G Protein-coupled receptors > Rhodopsin family > Vasopressin > AVPR2

## Comment
  Vasopressin derivative
  Same as: C07105
  ATC code: H01BA03

## Cross-references
  CAS: 50-57-7
  PubChem: 7847432
  ChEBI: 6603
  LigandBox: D00366
  NIKKAJI: J1.024C
